The Insulin-induced Gene 1 & 2 Protein (INSIG) Family (TC 9.B.418)
============================================================

Transporter Classification Database family. Class 9: Incompletely Characterized Transport Systems; subclass 9.B: Putative transport proteins.

The Insulin-induced Gene 1 & 2 Protein (INSIG) Family

INSIG 1 and 2 are oxysterol-binding proteins that mediates feedback control of cholesterol synthesis by controlling both endoplasmic reticulum to Golgi transport of SCAP and degradation of HMGCR (Yabe et al. 2002). It acts as a negative regulator of cholesterol biosynthesis by mediating the retention of the SCAP-SREBP complex in the endoplasmic reticulum, thereby blocking the processing of sterol regulatory element-binding proteins (SREBPs) SREBF1/SREBP1 and SREBF2/SREBP2 (Xu et al. 2020). It binds oxysterols, including 22-hydroxycholesterol, 24-hydroxycholesterol, 25-hydroxycholesterol and 27-hydroxycholesterol, regulating interaction with SCAP and retention of the SCAP-SREBP complex in the endoplasmic reticulum (Radhakrishnan et al. 2007). In the presence of oxysterol, it interacts with SCAP, retaining the SCAP-SREBP complex in the endoplasmic reticulum, thereby preventing SCAP from escorting SREBF1/SREBP1 and SREBF2/SREBP2 to the Golgi (PubMed:32322062). Sterol deprivation or phosphorylation by PCK1 reduces oxysterol-binding, disrupting the interaction between INSIG2 and SCAP, thereby promoting Golgi transport of the SCAP-SREBP complex, followed by processing and nuclear translocation of SREBF1/SREBP1 and SREBF2/SREBP2 (Xu et al. 2020). It also regulates cholesterol synthesis by regulating the degradation of HMGCR: it initiates the sterol-mediated ubiquitin-mediated ER-associated degradation (ERAD) of HMGCR via recruitment of the reductase to the ubiquitin ligase RNF139 (Gong et al. 2006, Jo et al. 2011).

The cryo-EM structure of human SCAP bound to Insig-2 suggests how their interaction is regulated by sterols (Yan et al. 2021). The sterol regulatory element-binding protein (SREBP) pathway controls cellular homeostasis of sterols. The key players in this pathway, Scap and Insig-1 and -2, are membrane-embedded sterol sensors. The 25-hydroxycholesterol (25HC)-dependent association of Scap and Insig acts as the master switch for the SREBP pathway. Yan et al. 2021 presented cryo-EM analyses of the human Scap and Insig-2 complex in the presence of 25HC, with the transmembrane (TM) domains determined at an average resolution of 3.7 Å. The sterol-sensing domain in Scap and all six TMSs in Insig-2 were resolved. A 25HC molecule is sandwiched between the S4 to S6 segments in Scap and TMSs 3 and 4 in Insig-2 in the luminal leaflet of the membrane. Unwinding of the middle of the Scap-S4 segment is crucial for 25HC binding and Insig association (Yan et al. 2021).